Nocardicin A (cpd01332) in ModelSEED biochemistry

formula C23H23N4O9, charge -1, mass 499.0; SMILES [NH3+][C@H](CCOc1ccc(/C(=N/O)C(=O)N[C@H]2CN([C@@H](C(=O)[O-])c3ccc(O)cc3)C2=O)cc1)C(=O)[O-]; InChIKey CTNZOGJNVIFEBA-UPSUJEDGSA-M

Synonyms: (2R)-2-amino-4-{4-[(1E)-{[(3S)-1-[(R)-carboxy(4-hydroxyphenyl)methyl]-2-oxoazetidin-3-yl]carbamoyl}(hydroxyimino)methyl]phenoxy}butanoate; (2R)-2-azaniumyl-4-{4-[(1Z)-2-({(3S)-1-[(R)-carboxylato(4-hydroxyphenyl)methyl]-2-oxoazetidin-3-yl}amino)-N-oxido-2-oxoethanimidoyl]phenoxy}butanoate; nocardicin B

KEGG C01941; MetaCyc CPD-19210, NOCARDICIN-A; ChEBI 77658

Formed in:
- Isonocardicin A <=> Nocardicin A (rxn02206, EC 5.1.1.14)
- 2'-N,N-dihydroxy-nocardicin c => H2O + Nocardicin A (rxn44902)
- 2 O2 + 3 H+ + Nocardicin C + 4 Reduced-ferredoxins <=> 3 H2O + Nocardicin A + 4 Oxidized-ferredoxins (rxn47464, EC 1.14.15.M5)